Plausible Reaction Pathway
Synthesis of Catechols from Phenols via Pd-Catalyzed Silanol-Directed C–H Oxygenation. Chunhui Huang, et al. J Am Chem Soc. ;133(44):17630-17633. PMC3250381, S1
